Xylan degradation in Paenibacillus sp. (strain JDR-2)

Class: Glycan degradation

Member: Endo-1,4-beta-xylanase A, gene xynA1 (Pjdr2_0221), UniProt C6CRV0, EC 3.2.1.8
  Endohydrolysis of (1->4)-beta-D-xylosidic linkages in xylans. PMID:16461704
  Location: Secreted, cell wall
  Function: Catalyzes the depolymerization of methylglucuronoxylan (MeGAXn), a beta-1,4 xylan in which 10% to 20% of the xylose residues are substituted with alpha-1,2-4-O-methylglucuronate (MeGA) residues, which is predominant in hemicellulose fractions of hardwood and crop residues. Generates xylobiose (X2) and aldotetrauronate (MeGAX3) as the predominant products of MeGAXn hydrolysis; these products are then directly assimilated by the bacterium for subsequent metabolism. Thus, allows the bacterium to efficiently use polymeric MeGAXn as a growth substrate.
